hectochlorin biosynthesis

Organisms with evidence: Moorena producens
Source: MetaCyc
The source copy stores no step order; order and directions below are inferred from shared metabolites.

Reactions in order:
1. hectochlorin intermediate-[HctF NRPS] 2 => deacetyl-hectochlorin + a holo PCP2 domain within [HctF NRPS] (RXN-23068)
   enzyme: hectochlorin non-ribosomal peptide synthase HctF (thioesterase), gene not recorded
   follows step 6
2. L-cysteine + a holo PCP2 domain within [HctF NRPS] + ATP => an L-cysteinyl-[PCP2 domain within HctF NRPS] + AMP + diphosphate (EC 6.2.1.69; RXN-23065)
   enzyme: hectochlorin non-ribosomal peptide synthase HctF (module 5), gene not recorded
3. 3-methyl-2-oxobutanoate + a holo PCP1 domain within [HctF NRPS] + ATP + NADPH + H+ => 3-methyl-2-hydroxybutanoyl-[PCP1 domain within HctF NRPS] + AMP + diphosphate + NADP+ (RXN-23063)
   enzyme: hectochlorin non-ribosomal peptide synthase HctF (module 4), gene not recorded
4. 3-methyl-2-hydroxybutanoyl-[PCP1 domain within HctF NRPS] + oxygen + 2 reduced ferredoxin [iron-sulfur] cluster + 2 H+ => 2,3-dihydroxy-3-methylbutanoyl-[PCP1 domain within HctF NRPS] + H2O + 2 oxidized ferredoxin [iron-sulfur] cluster (EC 1.14.15.-; RXN-23064)
   enzyme: hectochlorin monooxygenase HctH, gene not recorded
5. hectochlorin intermediate-[HctE NRPS] + 2,3-dihydroxy-3-methylbutanoyl-[PCP1 domain within HctF NRPS] => HctE-PCP2-Domain + hectochlorin intermediate-[HctF NRPS] 1 (RXN-23067)
   enzyme: hectochlorin non-ribosomal peptide synthase HctF (module 4), gene not recorded
   follows step 8
6. hectochlorin intermediate-[HctF NRPS] 1 + an L-cysteinyl-[PCP2 domain within HctF NRPS] + NADP+ => HctE-PCP2-Domain + hectochlorin intermediate-[HctF NRPS] 2 + H2O + NADPH + 2 H+ (RXN-23066)
   enzyme: hectochlorin non-ribosomal peptide synthase HctF (module 5), gene not recorded
   follows step 2
7. L-cysteine + HctE-PCP2-Domain + ATP => Cys-HctE-PCP2 + AMP + diphosphate (EC 6.2.1.69; RXN-23061)
   enzyme: hectochlorin non-ribosomal peptide synthase HctE (module 3), gene not recorded
   follows step 5
8. 2-[(7,7-dichloro-3-hydroxy-2-methyloctanoyl)oxy]-3-hydroxy-3-methylbutanoyl-[PCP1 domain within HctE NRPS] + Cys-HctE-PCP2 + FMN => HctE-PCP1-Domain + hectochlorin intermediate-[HctE NRPS] + H2O + FMNH2 (RXN-23062)
   enzyme: hectochlorin non-ribosomal peptide synthase HctE (module 3), gene not recorded
   follows step 11
9. 3-methyl-2-oxobutanoate + HctE-PCP1-Domain + ATP + NADPH + H+ => 3-methyl-2-hydroxybutanoyl-[PCP1 domain within HctE NRPS] + AMP + diphosphate + NADP+ (RXN-23058)
   enzyme: hectochlorin non-ribosomal peptide synthase HctE (module 2), gene not recorded
10. 3-methyl-2-hydroxybutanoyl-[PCP1 domain within HctE NRPS] + oxygen + 2 reduced ferredoxin [iron-sulfur] cluster + 2 H+ => 2,3-dihydroxy-3-methylbutanoyl-[PCP1 domain within HctE NRPS] + H2O + 2 oxidized ferredoxin [iron-sulfur] cluster (EC 1.14.15.-; RXN-23059)
   enzyme: hectochlorin monooxygenase, gene not recorded
11. a 7,7-dichloro-3-hydroxyl-2-methyloctanoyl-[acp domain within HctD PKS] + 2,3-dihydroxy-3-methylbutanoyl-[PCP1 domain within HctE NRPS] => a holo acp domain within [HctD PKS] + 2-[(7,7-dichloro-3-hydroxy-2-methyloctanoyl)oxy]-3-hydroxy-3-methylbutanoyl-[PCP1 domain within HctE NRPS] (RXN-23060)
   enzyme: hectochlorin non-ribosomal peptide synthase HctE (module 2), gene not recorded
   follows step 13
12. a hexanoyl-[acp] + 2 oxygen + 2 chloride + 2 2-oxoglutarate + 2 H+ => a 5,5-dichlorohexanoyl-[acp] + 2 H2O + 2 succinate + 2 CO2 (EC 1.14.11.-; RXN-23056)
   enzyme: hectochlorin halogenase, gene not recorded
   follows step 14
13. a 5,5-dichlorohexanoyl-[acp] + a holo acp domain within [HctD PKS] + malonyl-CoA + S-adenosyl-L-methionine + NADPH + H+ => a 7,7-dichloro-3-hydroxyl-2-methyloctanoyl-[acp domain within HctD PKS] + a soluble [acyl-carrier protein] + coenzyme A + CO2 + S-adenosyl-L-homocysteine + NADP+ (RXN-23057)
   enzyme: hectochlorin polyketide synthase HctD, gene not recorded
   follows step 11
14. hexanoate + a soluble [acyl-carrier protein] + ATP => a hexanoyl-[acp] + AMP + diphosphate (EC 6.2.1.47; RXN-16468)
   enzyme: 5-hexenoate:acyl-carrier protein ligase [Moorena producens], encoded by jamA (BJP36_29300)
15. acetyl-CoA + deacetyl-hectochlorin => hectochlorin + coenzyme A (RXN-23069)
   no enzyme is linked to this step in the database
   follows step 1

Genes (1): jamA

Identifier: PWY-8360
Pathway class: Toxin Biosynthesis
Expected taxonomic range: Cyanobacteriota
